Possible Mus musculus genes, matched automatically to the figure's text: Cd36, Ppara, Tlr4

Caption: Modulation of signaling and gene expression by oxLDL. (A) OxLDL-induced upregulation of scavenger receptors via PI3K/PKB/PPARγ and proteasome inhibition leads to increased internalization of oxLDLs and their load (lipids, oxidized lipids, and products of lipid peroxidation such as HNE), with consequences on lipid homeostasis, foam cell formation, and cell viability. (B) Binding of oxLDLs to scavenger receptors and TLR4 activates the PKB–JNK pathway which, in turn, stimulates NADPH oxidase activity, further supporting ROS production, inflammation, apoptosis, proliferation, migration, cell differentiation, and senescence.
Paper: Oxidized LDLs as Signaling Molecules. Jean-Marc Zingg, et al. Antioxidants (Basel). 2021 Aug;10(8):1184. PMC8389018, F2
Pathway figure: Oxidized LDLs as Signaling Molecules
